Causal activity model. Organism: Homo sapiens.

1. signaling receptor complex adaptor activity, enabled by G-protein beta/gamma-subunit complex (made of GNB1, GNGT1) [sequence similarity: GO_REF:0000024]
   input: RHO [GO_REF:0000024]; GNAT1 [GO_REF:0000024]
   occurs in: photoreceptor outer segment membrane (part of retinal rod cell) [GO_REF:0000024]
   part of: transducin-mediated opsin signaling pathway [GO_REF:0000024]
   directly positively regulates (+) step 2 (RHO G protein-coupled photoreceptor activity) [sequence similarity: GO_REF:0000024]
2. G protein-coupled photoreceptor activity, enabled by RHO [sequence similarity: GO_REF:0000024]
   input: GNAT1 [GO_REF:0000024]
   occurs in: rod photoreceptor disc membrane (part of retinal rod cell) [PMID 25664179]
   part of: transducin-mediated opsin signaling pathway (part of absorption of visible light (part of visual perception)) [GO_REF:0000024]
   small-molecule activator (+): all-trans-retinal
   directly positively regulates (+) step 3 (GNAT1 G protein activity) [author statement supported by traceable reference: PMID 31097585]
3. G protein activity, enabled by GNAT1 [sequence similarity: GO_REF:0000024]
   occurs in: rod photoreceptor disc membrane (part of retinal rod cell) [GO_REF:0000024]
   part of: transducin-mediated opsin signaling pathway (part of visual perception) [GO_REF:0000024]

Gene products: GNAT1, GNB1, GNGT1, RHO

Model: Rod opsin (RHO)-transducin coupling in phototransduction (Gb1/g1 adaptor)_Visual Perception (Human)
Created with GO AI HUB.